4-(1-benzenesulfonyl-1H-indol-2-yl)-4-hydroxycyclohexa-2,5-dienone
Homo sapiens, Comparative Toxicogenomics Database, MeSH C512706

4-(1-benzenesulfonyl-1H-indol-2-yl)-4-hydroxycyclohexa-2,5-dienone results in increased cleavage of protein:
- CASP3 (PMID 16756956)

Effects on cell and tissue processes:
- 4-(1-benzenesulfonyl-1H-indol-2-yl)-4-hydroxycyclohexa-2,5-dienone results in increased apoptotic process, in HT29 Cells (PMID 16756956)
- 4-(1-benzenesulfonyl-1H-indol-2-yl)-4-hydroxycyclohexa-2,5-dienone results in increased apoptotic process, in Cell Line, Tumor, Breast (PMID 16756956)
- 4-(1-benzenesulfonyl-1H-indol-2-yl)-4-hydroxycyclohexa-2,5-dienone results in increased apoptotic process, in Cell Line, Tumor, Colon (PMID 16756956)
- 4-(1-benzenesulfonyl-1H-indol-2-yl)-4-hydroxycyclohexa-2,5-dienone results in decreased cell cycle, in HT29 Cells (PMID 16756956)
- 4-(1-benzenesulfonyl-1H-indol-2-yl)-4-hydroxycyclohexa-2,5-dienone results in decreased cell cycle, in Cell Line, Tumor, Breast (PMID 16756956)
- 4-(1-benzenesulfonyl-1H-indol-2-yl)-4-hydroxycyclohexa-2,5-dienone results in decreased cell cycle, in Cell Line, Tumor, Colon (PMID 16756956)
- 4-(1-benzenesulfonyl-1H-indol-2-yl)-4-hydroxycyclohexa-2,5-dienone results in decreased cell population proliferation, in Cell Line, Tumor, Breast (PMID 16756956)
- 4-(1-benzenesulfonyl-1H-indol-2-yl)-4-hydroxycyclohexa-2,5-dienone results in decreased cell population proliferation, in Cell Line, Tumor, Colon (PMID 16756956)
- Buthionine Sulfoximine promotes the reaction [4-(1-benzenesulfonyl-1H-indol-2-yl)-4-hydroxycyclohexa-2,5-dienone results in decreased cell population proliferation], in Cell Line, Tumor, Breast (PMID 16756956)
- Buthionine Sulfoximine promotes the reaction [4-(1-benzenesulfonyl-1H-indol-2-yl)-4-hydroxycyclohexa-2,5-dienone results in decreased cell population proliferation], in Cell Line, Tumor, Colon (PMID 16756956)
